A human gene variant entry

Variations
  mutations; OmimVar: 605514

Networks
  Cadherin signaling (nt06549)

Diseases
  Deafness, autosomal recessive (H00605)
  Usher syndrome (H00779)

Name of this variant: PCDH15 mutation
KEGG variant 65217v1, Homo sapiens
Type: Loss of function
Gene: PCDH15  protocadherin-15 isoform CD1-4 precursor

References
  Ahmed ZM et al. Mutations of the protocadherin gene PCDH15 cause Usher syndrome type 1F. Am J Hum Genet 69:25-34 (2001) PMID:11398101
